OR52I2: pathway-derived functional interactions
Reactome functional interaction network. Organism: Homo sapiens.

- OR52I2 is acted on by [activation] REEP1.
- OR52I2 is functionally linked, without direction, to [same complex, shared input] RTP1, RTP2.